Reactions and enzymes of one metabolic pathway
1. (-)-secoisolariciresinol + NADP+ = (+)-lariciresinol + NADPH + H+
   enzyme: (+)-lariciresinol reductase (EC 1.23.1.2)
   note: natural substrates
   ids: MetaCyc RXN-8679; BRENDA BR50384
2. (-)-secoisolariciresinol + NAD+ = (3R,4R)-3,4-bis(4-hydroxy-3-methoxybenzyl)tetrahydro-2-furanol + NADH + H+
   enzyme: no enzyme assigned
   note: natural substrates
   ids: MetaCyc RXN-8680
3. coniferyl alcohol + dioxygen = coniferyl alcohol radical + H2O
   enzyme: laccase (EC 1.10.3.2) [Arabidopsis thaliana LAC10, LAC11, LAC12, LAC13, LAC14, TT10, LAC16, LAC17, LAC1, LAC2, LAC3, IRX12; Bacillus subtilis subsp. subtilis str. 168 cotA]
   note: natural substrates
   ids: MetaCyc RXN-17351
4. coniferyl alcohol + hydrogen peroxide = coniferyl alcohol radical + H2O
   enzyme: peroxidase (EC 1.11.1.7) [Homo sapiens EPX, LPO; Mus musculus Epx, Lpo; Arabidopsis thaliana PER10, PER11, PER12, PER13, PER14, PER15, PER16, PER17, PER18, PER19, PER1, PER20]
   note: natural substrates
   ids: MetaCyc RXN-17352
5. (+)-lariciresinol + NADP+ = (+)-pinoresinol + NADPH + H+
   enzyme: (+)-pinoresinol reductase (EC 1.23.1.1) [Arabidopsis thaliana PRR1]; (+)-lariciresinol reductase (EC 1.23.1.2)
   note: natural substrates
   ids: MetaCyc RXN-8678; BRENDA BR50383
6. (3R,4R)-3,4-bis(4-hydroxy-3-methoxybenzyl)tetrahydro-2-furanol + NAD+ = H+ + (-)-matairesinol + NADH
   enzyme: no enzyme assigned
   note: natural substrates
   ids: MetaCyc RXN-8681
7. coniferyl alcohol radical = (+)-pinoresinol
   enzyme: no enzyme assigned
   note: natural substrates
   ids: MetaCyc RXN-8677
8. (-)-matairesinol = 7(8),7'(8')-tetrahydrojusticidin B
   enzyme: no enzyme assigned
   note: natural substrates
   ids: MetaCyc RXN-19421
9. 7(8),7'(8')-tetrahydrojusticidin B + NAD+ = collinusin + NADH + H+
   enzyme:  (EC 1.3.1)
   note: natural substrates
   ids: MetaCyc RXN-12452
10. collinusin + NAD+ = justicidin B + NADH + H+
   enzyme:  (EC 1.3.1)
   note: natural substrates
   ids: MetaCyc RXN-12453
Gene names in square brackets are Swiss-Prot proteins with that EC number.

Pathway: justicidin B biosynthesis (MetaCyc pathway; reactions matched in BKMS-react)